L-asparagine(out) + L-alanine(in) + Na(+)(out) = L-asparagine(in) + L-alanine(out) + Na(+)(in)
Rhea reaction RHEA:84355

Left side:
- L-asparagine [L-asparagine zwitterion] (outside): CHEBI:58048; formula C4H8N2O3, charge 0; SMILES NC(=O)C[C@H]([NH3+])C(=O)[O-]
- L-alanine [L-alanine zwitterion] (inside): CHEBI:57972; formula C3H7NO2, charge 0; SMILES C[C@H]([NH3+])C(=O)[O-]
- Na(+) [sodium(1+)] (outside): CHEBI:29101; formula Na, charge 1; SMILES [Na+]
Right side:
- L-asparagine [L-asparagine zwitterion] (inside): CHEBI:58048; formula C4H8N2O3, charge 0; SMILES NC(=O)C[C@H]([NH3+])C(=O)[O-]
- L-alanine [L-alanine zwitterion] (outside): CHEBI:57972; formula C3H7NO2, charge 0; SMILES C[C@H]([NH3+])C(=O)[O-]
- Na(+) [sodium(1+)] (inside): CHEBI:29101; formula Na, charge 1; SMILES [Na+]
Reaction SMILES (left to right): NC(=O)C[C@H]([NH3+])C(=O)[O-].C[C@H]([NH3+])C(=O)[O-].[Na+]>>NC(=O)C[C@H]([NH3+])C(=O)[O-].C[C@H]([NH3+])C(=O)[O-].[Na+]
Status: approved, transport across a membrane, chemically balanced.

Enzymes curated in Swiss-Prot (3 proteins, 3 organisms):
- Homo sapiens (Human): SLC1A4, Neutral amino acid transporter A (P43007; experimental; PMID:8910405)
- Bos taurus (Bovine): SLC1A4, Neutral amino acid transporter A (A2VDL4; by similarity)
- Mus musculus (Mouse): Slc1a4, Neutral amino acid transporter A (O35874; by similarity)

Literature: PMID:8910405
